Reaction: Pyridoxal phosphate + apo-SHMT <-> holo-SHMT (SABIO-RK)

Escherichia coli: glycine hydroxymethyltransferase (EC 2.1.2.1), glyA (P0A825). Source: The role of evolutionarily conserved hydrophobic contacts in the quaternary structure stability of Escherichia coli serine hydroxymethyltransferase (PMID 19019081).
  apo-SHMT + Pyridoxal phosphate => holo-SHMT; concentration(apo-SHMT) 2.6e-08 M, Kd(Pyridoxal phosphate) 5.11e-09 ± 1.14e-09 M, concentration(Pyridoxal phosphate) 1e-09 to 4e-07 M
  apo-SHMT + Pyridoxal phosphate => holo-SHMT; concentration(Pyridoxal phosphate) 1e-09 to 4e-07 M, Kd(Pyridoxal phosphate) 5.88e-09 ± 7.3e-10 M, concentration(apo-SHMT) 2.6e-08 M
  Pyridoxal phosphate + apo-SHMT => holo-SHMT; concentration(Pyridoxal phosphate) 1e-09 to 4e-07 M, concentration(apo-SHMT) 2.6e-08 M, Kd(Pyridoxal phosphate) 5.01e-09 ± 8.7e-10 M
  apo-SHMT + Pyridoxal phosphate => holo-SHMT; Kd(Pyridoxal phosphate) 6.5e-09 ± 1.69e-09 M, concentration(Pyridoxal phosphate) 1e-09 to 4e-07 M, concentration(apo-SHMT) 2.6e-08 M
Escherichia coli: glycine hydroxymethyltransferase (EC 2.1.2.1), glyA (P0A825). Source: Role of a conserved active site cation-pi interaction in Escherichia coli serine hydroxymethyltransferase (PMID 19883126).
  apo-SHMT + Pyridoxal phosphate => holo-SHMT; concentration(Pyridoxal phosphate) 1e-09 to 4e-07 M, Kd(Pyridoxal phosphate) 5e-09 M, concentration(apo-SHMT) 2.5e-08 M
  Pyridoxal phosphate + apo-SHMT => holo-SHMT; Kd(Pyridoxal phosphate) 1.95e-08 M, concentration(apo-SHMT) 2.5e-08 M, concentration(Pyridoxal phosphate) 1e-09 to 4e-07 M
  Pyridoxal phosphate + apo-SHMT => holo-SHMT; concentration(apo-SHMT) 2.5e-08 M, Kd(Pyridoxal phosphate) 4.2e-09 M, concentration(Pyridoxal phosphate) 1e-09 to 4e-07 M
  apo-SHMT + Pyridoxal phosphate => holo-SHMT; concentration(apo-SHMT) 2.5e-08 M, Kd(Pyridoxal phosphate) 2.3e-09 M, concentration(Pyridoxal phosphate) 1e-09 to 4e-07 M
  Pyridoxal phosphate + apo-SHMT => holo-SHMT; concentration(apo-SHMT) 2.5e-08 M, Kd(Pyridoxal phosphate) 3.1e-09 M, concentration(Pyridoxal phosphate) 1e-09 to 4e-07 M
Plasmodium falciparum: glycine hydroxymethyltransferase (EC 2.1.2.1), SHMT (Q8I566). Source: Characterization of Plasmodium falciparum serine hydroxymethyltransferase-A potential antimalarial target (PMID 19591881).
  Pyridoxal phosphate + apo-SHMT => holo-SHMT; Kd(Pyridoxal 5'-phosphate) 1.7e-07 ± 6e-08 M
  Pyridoxal phosphate + apo-SHMT => holo-SHMT; Kd(Pyridoxal 5'-phosphate) 2.8e-05 ± 2e-06 M